# 12alpha,13alpha-dihydroxyfumitremorgin C prenyltransferase
EC 2.5.1.110
Class: Transferases > Transferring alkyl or aryl groups, other than methyl groups > Transferring alkyl or aryl groups, other than methyl groups (only sub-subclass identified to date)
Systematic name: prenyl-diphosphate:12alpha,13alpha-dihydroxyfumitremorgin C prenyl-N-1-transferase
Also called: ftmH (gene name); FtmPT2; dimethylallyl-diphosphate:12alpha,13alpha-dihydroxyfumitremorgin C dimethylallyl-N-1-transferase

Reaction:
- prenyl diphosphate + 12alpha,13alpha-dihydroxyfumitremorgin C = diphosphate + fumitremorgin B

Reactions in KEGG:
- Dimethylallyl diphosphate + 12alpha,13alpha-Dihydroxyfumitremorgin C <=> Diphosphate + Fumitremorgin B (R10457)

Substrates:
- prenyl diphosphate; 12alpha,13alpha-dihydroxyfumitremorgin C

Products:
- diphosphate; fumitremorgin B

Pathways:
- Staurosporine biosynthesis (map00404)
- Metabolic pathways (map01100)
- Biosynthesis of secondary metabolites (map01110)

Comment:
- The enzyme from the fungus Aspergillus fumigatus also shows some activity with fumitremorgin C. Involved in the biosynthetic pathways of several indole alkaloids such as fumitremorgins and verruculogen.

Orthologs:
- 12alpha,13alpha-dihydroxyfumitremorgin C prenyltransferase (FTMPT2, K14134)

History:
- EC 2.5.1.110 created 2013

References:
- Grundmann A et al. FtmPT2, an N-prenyltransferase from Aspergillus fumigatus, catalyses the last step in the biosynthesis of fumitremorgin B. Chembiochem 9:2059-63 (2008) PMID:18683158
